MNXR200501: classical-complement-pathway C3/C5 convertase

Reaction: a complement component C3a + a complement component C3b = a complement 3 alpha chain + H2O
Not balanced or not checked.
Compounds:
- a complement component C3a (MNXM1566272; metacycM:C3a-Proteins)
- a complement component C3b (MNXM16448; metacycM:C3b-Proteins)
- a complement 3 alpha chain (MNXM1566355; metacycM:Complement-3-alpha)
- H2O (WATER; mnx:WATER), H2O, charge 0, SMILES [H]O[H]
EC numbers: 3.4.21.43 (classical-complement-pathway C3/C5 convertase); 3.4.21.47 (alternative-complement-pathway C3/C5 convertase)

The same reaction in each source database:
- MetaCyc RXN-24045: a complement 3 alpha chain + H2O => a complement component C3a + a complement component C3b
